Drug: Vutrisiran sodium (JAN)
KEGG drug D11916
Also called: Amvuttra (TN)

## Properties
Formula: C530H672F9N171O323P43S6.43Na
Exact mass: 17281.3914
Mol weight: 17289.78
Type: Nucleotide RNA interference (RNAi) drug
Sequence: (RNA 1) ucuugguuac augaaauccc auc (RNA 2) ugggauuuca uguaaccaag a

## Efficacy
Gene expression regulator

## Diseases
Polyneuropathy of hereditary transthyretin-mediated amyloidosis

## Targets
TTR (mRNA)

## Pathways of the targets
Thyroid hormone synthesis (hsa04918)

## Classification
Anatomical Therapeutic Chemical (ATC) classification > N NERVOUS SYSTEM > N07 OTHER NERVOUS SYSTEM DRUGS > N07X OTHER NERVOUS SYSTEM DRUGS > N07XX Other nervous system drugs > N07XX18 Vutrisiran
USP drug classification > Genetic, Enzyme, or Protein Disorder: Replacement, Modifiers, Treatment > Vutrisiran
Therapeutic category of drugs in Japan > 1  Agents affecting nervous system and sensory organs > 12  Agents affecting peripheral nervous system > 129  Miscellaneous > 1290  Miscellaneous
Target-based classification of drugs > Transporters > Other transporters > Others > TTR
New drug approvals in the USA [br08319.html] > New molecular entities and new therapeutic biological products
New drug approvals in Europe [br08329.html] > European public assessment reports (EPAR) authorised medicine
New drug approvals in Japan [br08318.html] > Drugs with new active ingredients
New drug approvals in the USA, Europe and Japan [br08328.html] > Approval dates by FDA, EMA and PMDA

## Comment
Treatment of transthyretin (TTR)-mediated amyloidosis (ATTR amyloidosis)
Therapeutic category: 1290
ATC code: N07XX18
Chemical structure group: DG03127
Product (DG03127): D11916<JP/US>

## Cross-references
PubChem: 497620329
